Curated chemical-gene interactions, Comparative Toxicogenomics Database
Organism: Homo sapiens

The compound results in increased expression of protein:
- CXCL8, EGR1 (PMID 22561171)

The compound results in increased expression of mRNA:
- CXCL8 (PMID 22561171)

The compound results in increased phosphorylation of protein:
- RELA (PMID 22561171)

Interactions in context:
- 3-(4-methylphenylsulfonyl)-2-propenenitrile inhibits the reaction [the compound results in increased expression of CXCL8 mRNA] (PMID 22561171)
- 3-(4-methylphenylsulfonyl)-2-propenenitrile inhibits the reaction [the compound results in increased expression of CXCL8 protein] (PMID 22561171)
- 3-(4-methylphenylsulfonyl)-2-propenenitrile inhibits the reaction [the compound results in increased expression of EGR1 protein] (PMID 22561171)
- EGR1 protein inhibits the reaction [the compound results in decreased expression of and affects the localization of TJP1 protein] (PMID 22561171)
- NFKBIA protein inhibits the reaction [the compound results in increased expression of EGR1 protein] (PMID 22561171)
- 3-(4-methylphenylsulfonyl)-2-propenenitrile promotes the reaction [the compound results in decreased expression of and affects the localization of TJP1 protein] (PMID 22561171)
- the compound results in decreased expression of and affects the localization of TJP1 protein (PMID 22561171)

Compound: Carrageenan (MeSH D002351)
